Organism: Homo sapiens
Source: CollecTRI2
Regulator class: candidate transcription cofactor
Content: signed links from curated resources and from text mining of abstracts (ExTRI2); counts in brackets are statements of an increase or a decrease

Activated targets (153):
- ABCA1: ExTRI2 (3 up, 0 down); PMID 31280865
- AKT1 (AKT serine/threonine kinase 1): ExTRI2 (13 up, 3 down); PMID 22492997, 33436533, 16298680, 26210445, 28914370, 26142569, 34650643, 28162284 and 7 more
- ALB: ExTRI2 (2 up, 1 down); PMID 31911946, 17360766, 8542921, 16343416
- ALDH1L2: ExTRI2 (2 up, 0 down); PMID 35597868
- APEX1: ExTRI2; PMID 35782967, 9108029
- APP (amyloid beta precursor protein): ExTRI2; PMID 17267402
- ARHGAP1: ExTRI2; PMID 34709522
- ARHGEF5: ExTRI2; PMID 22878414
- ATM: ExTRI2; PMID 33338048
- AXIN2: ExTRI2; PMID 33524223
- BACH1: ExTRI2; PMID 37104068
- BCL2: ExTRI2 (15 up, 1 down); PMID 16099847, 18701048, 28505020, 35624400, 28914370, 17045827, 15965087, 10666220 and 6 more
- BDNF: ExTRI2; PMID 20298786
- BMP2 (bone morphogenetic protein 2): ExTRI2; PMID 27250101
- BSPH1: ExTRI2; PMID 19091820
- C1QBP: ExTRI2; PMID 36425142
- CA1: ExTRI2; PMID 33916181
- CACNA1H: ExTRI2; PMID 23671274
- CASP6: ExTRI2 (3 up, 0 down); PMID 30769159
- CASP7: ExTRI2; PMID 16159878
- CASP8: ExTRI2; PMID 20005201, 11439333
- CASP9 (caspase 9): ExTRI2; PMID 37652366, 14747474
- CAT (catalase): ExTRI2 (3 up, 1 down); PMID 25659933, 14669993, 9321654, 20233868
- CCL8: ExTRI2; PMID 38203178
- CCND1: ExTRI2 (3 up, 1 down); PMID 19622016, 23558136
- CD63 (CD63 molecule): ExTRI2; PMID 35182712
- CDC25C: ExTRI2; PMID 22360685
- CDH2: ExTRI2; PMID 26325518
- CHEK1: ExTRI2; PMID 19369702
- CHEK2: ExTRI2; PMID 19369702
- CLEC3B: ExTRI2; PMID 36129988
- COL4A1: ExTRI2; PMID 14531794
- COX4I1: ExTRI2; PMID 16987018
- CREB1: ExTRI2 (2 up, 0 down); PMID 10903915, 28782589, 26313266
- CS: ExTRI2; PMID 16987018
- CTNNB1 (catenin beta 1): ExTRI2 (2 up, 1 down); PMID 21158569, 30248944
- CXCL10: ExTRI2; PMID 38203178
- CXCL8: ExTRI2 (7 up, 0 down); PMID 10745031, 10384135, 11509327
- CYP1A1: ExTRI2 (4 up, 0 down); PMID 12376470
- CYP1B1: ExTRI2 (5 up, 0 down); PMID 12376470
- DIO2: ExTRI2; PMID 24196352
- DNAH8: ExTRI2 (4 up, 0 down); PMID 2140277, 8755722
- DNAJA1: ExTRI2; PMID 16458196
- DNAJB5: ExTRI2; PMID 18555775
- DRD1 (dopamine receptor D1): ExTRI2; PMID 29960099
- DUSP1: ExTRI2; PMID 24244404
- EGF: ExTRI2 (3 up, 0 down); PMID 36343453, 7929311
- FAS (Fas cell surface death receptor): ExTRI2 (2 up, 1 down); PMID 32388267, 26210445, 28162284
- FCER2 (Fc epsilon receptor II): ExTRI2; PMID 1452201
- FLOT1: ExTRI2; PMID 15939299
- FLT1: ExTRI2 (2 up, 0 down); PMID 28807201, 15754001
- FOXO1: ExTRI2 (2 up, 1 down); PMID 27132507, 25483711
- GADD45A: ExTRI2 (2 up, 0 down); PMID 24459704, 22134635
- GCLC: ExTRI2; PMID 27512374
- GDNF: ExTRI2; PMID 20298786
- GLRX2 (glutaredoxin 2): ExTRI2; PMID 16712839
- GLUL: ExTRI2; PMID 25352851
- GP5: ExTRI2; PMID 16300964
- GPX1: ExTRI2; PMID 27512374
- GPX4: ExTRI2; PMID 36241072
- GSK3B: ExTRI2; PMID 26933812
- GSR: ExTRI2; PMID 17514531
- GSTP1: ExTRI2; PMID 17823364
- HIF1A: ExTRI2 (14 up, 1 down); PMID 15754001, 21345401, 18045551, 17220299, 23912593, 12208766, 21069338, 17404093 and 2 more
- HK2: ExTRI2; PMID 25656992
- HMOX1: ExTRI2 (7 up, 1 down); PMID 29122608, 12230868, 28807201, 16198371, 22394340, 18163565
- HSP90AA1 (heat shock protein 90 alpha family class A member 1): ExTRI2 (3 up, 0 down); PMID 25106706, 36343453
- HSPE1: ExTRI2; PMID 10086083
- IGF1: ExTRI2; PMID 35624763
- IKBKB: ExTRI2; PMID 33706169
- IL16 (interleukin 16): ExTRI2; PMID 38203178
- IL18: ExTRI2; PMID 16039995
- IL1A (interleukin 1 alpha): ExTRI2; PMID 16039995
- IL1B: ExTRI2 (7 up, 5 down); PMID 16207716, 23950917, 15965489, 24361613, 34650643, 19561107, 16039995, 33566225 and 3 more
- IL2RA: ExTRI2 (21 up, 0 down); PMID 2999237, 1542302, 1452201, 1498089, 10950894, 2785919, 7933622, 1398748 and 5 more
- IL2RB: ExTRI2 (3 up, 0 down); PMID 2888270, 2999237, 8187776, 2785919
- IL6: ExTRI2 (11 up, 5 down); PMID 8543831, 24361613, 10384135, 32244938, 34650643, 10329406, 28435845, 35958524 and 4 more
- INSR: ExTRI2; PMID 32376199
- IREB2: ExTRI2; PMID 9867873
- JCHAIN: ExTRI2; PMID 10865112
- KAT5: ExTRI2; PMID 34571838
- KDR: ExTRI2; PMID 28807201
- KEAP1 (kelch like ECH associated protein 1): ExTRI2; PMID 32454347, 26551704
- KLF4: ExTRI2; PMID 33524223
- LDHA: ExTRI2; PMID 25656992
- MAP2K1: ExTRI2; PMID 24973421
- MAP2K4: ExTRI2 (3 up, 0 down); PMID 26028649
- MAP2K7: ExTRI2; PMID 19859790
- MBP: ExTRI2 (2 up, 0 down); PMID 7654231
- MC1R (melanocortin 1 receptor): ExTRI2; PMID 11764282
- ME2: ExTRI2; PMID 9210474
- MIR1295A: ExTRI2; PMID 28667779
- MIR98: ExTRI2 (2 up, 0 down); PMID 21183740
- MMP2 (matrix metallopeptidase 2): ExTRI2; PMID 14871484
- MMP9 (matrix metallopeptidase 9): ExTRI2 (5 up, 0 down); PMID 18800270, 21963718, 18836924
- MPST: ExTRI2 (2 up, 0 down); PMID 32179647, 18537713, 22332003
- MSRA: ExTRI2; PMID 16735467, 22634633
- MTOR: ExTRI2 (2 up, 2 down); PMID 29482577, 34356388, 31584633, 28939765
- MYO9A: ExTRI2; PMID 34709522
- NFE2L2: ExTRI2 (4 up, 2 down); PMID 33321938, 26021764, 31276937, 16987018, 27436123, 26551704, 35911169, 33298526
- NFKBIA: ExTRI2; PMID 14730345
- NME1 (NME/NM23 nucleoside diphosphate kinase 1): ExTRI2; PMID 19956735
- NOS3: ExTRI2 (4 up, 2 down); PMID 32388267, 9700089, 35782967, 21074540, 28179506, 27587398
- NR3C1: ExTRI2; PMID 17382897, 8958209, 10232049, 9915858, 19570036
- NRF1: ExTRI2; PMID 16987018
- NT5E: ExTRI2; PMID 11705765
- OAT: ExTRI2 (2 up, 0 down); PMID 19360125, 20673832
- OLFM4: ExTRI2; PMID 28659344
- P4HB: ExTRI2; PMID 25084354, 17574940, 15318812, 2188973, 22715587, 10531508, 9094311
- PAFAH1B1: ExTRI2; PMID 22855525
- PAM: ExTRI2; PMID 22554821
- PARP1: ExTRI2; PMID 16159878
- POU5F1: ExTRI2; PMID 15153603
- PPARGC1A: ExTRI2 (5 up, 0 down); PMID 36823760, 33049718
- PRDX1: ExTRI2 (3 up, 0 down); PMID 21453190, 11469800, 21704743, 17697175, 29434945
- PRDX3: ExTRI2 (3 up, 0 down); PMID 16702190, 21902452, 17707404, 25060706
- PRDX4: ExTRI2; PMID 16712839
- PRDX5: ExTRI2 (3 up, 1 down); PMID 17611157, 25451645, 24816296, 12177067, 2200526, 8163468
- PRKAA1: ExTRI2; PMID 34356388
- PRKAA2: ExTRI2 (2 up, 0 down); PMID 36823760
- PRKAB1: ExTRI2; PMID 24506865
- PRKCZ: ExTRI2; PMID 14674681
- PRRX2 (paired related homeobox 2): ExTRI2; PMID 31911946
- PSEN1: ExTRI2; PMID 36823760
- PTEN: ExTRI2 (4 up, 3 down); PMID 28774816, 19373605, 30911354, 24976139, 28489026, 22607099, 15313215
- PTGS2: ExTRI2; PMID 34650643
- PTPN1: ExTRI2 (8 up, 3 down); PMID 23901112, 33466723, 32376199, 31911946, 24976139, 30853337, 23957891, 22169477
- RELA: ExTRI2 (2 up, 0 down); PMID 34939468, 33706169
- RTCB (RNA 2',3'-cyclic phosphate and 5'-OH ligase): ExTRI2; PMID 37648453
- S100P: ExTRI2; PMID 28483515
- SELE: ExTRI2; PMID 28435845
- SIRT1: ExTRI2 (2 up, 0 down); PMID 36823760
- SLC1A5: ExTRI2 (3 up, 0 down); PMID 37867183
- SLC2A1: ExTRI2 (3 up, 0 down); PMID 34939468
- SMPD3: ExTRI2; PMID 25287744
- SMYD1: ExTRI2 (2 up, 0 down); PMID 26410624
- SNAI1: ExTRI2; PMID 26325518
- SNAI2: ExTRI2; PMID 26325518
- SOD1: ExTRI2; PMID 27261461, 27512374
- SOD2: ExTRI2 (20 up, 1 down); PMID 9409558, 26028649, 16099847, 16712839, 15965087, 16005485, 20233868, 20625417 and 2 more
- SRXN1: ExTRI2; PMID 25060706
- TGFA: ExTRI2 (3 up, 0 down); PMID 36343453
- TGM2: ExTRI2 (10 up, 1 down); PMID 30104382, 28003361, 23327656, 21908620, 24130874
- TH (tyrosine hydroxylase): ExTRI2; PMID 29770121, 29960099
- TNF (tumor necrosis factor): ExTRI2 (9 up, 6 down); PMID 8543831, 17030181, 24361613, 15965489, 16987041, 22953037, 34650643, 22775451 and 8 more
- TP53: ExTRI2 (8 up, 4 down); PMID 10585464, 22134635, 17651689, 35624400, 29305108, 29089489, 19681600, 12074972 and 7 more
- TRPC1: ExTRI2; PMID 34132424
- TST: ExTRI2; PMID 22332003
- TXNRD1: ExTRI2 (2 up, 0 down); PMID 27512374, 16506816
- TXNRD2: ExTRI2; PMID 25060706
- TYR: ExTRI2 (4 up, 1 down); PMID 1653610, 2114832, 2423087, 9475178, 3346559
- VEGFA: ExTRI2 (13 up, 0 down); PMID 16198371, 24103856, 12208766, 17404093, 19244202, 12657718, 16459166, 22394340 and 1 more
- ZFYVE9: ExTRI2; PMID 28649665

Repressed targets (120):
- NSF (N-ethylmaleimide sensitive factor, vesicle fusing ATPase): ExTRI2; PMID 21324905
- MAP3K5 (mitogen-activated protein kinase kinase kinase 5): ExTRI2 (22 up, 40 down); PMID 12723971, 9564042, 19570911, 35624400, 26142569, 22587396, 20609916, 17724081 and 46 more
- G6PD (glucose-6-phosphate dehydrogenase): ExTRI2 (1 up, 2 down); PMID 36147458, 16661532, 16661487
- TXN2 (thioredoxin 2): ExTRI2; PMID 10788450
- PTPN22 (protein tyrosine phosphatase non-receptor type 22): ExTRI2; PMID 35587260
- MAFA (MAF bZIP transcription factor A): ExTRI2; PMID 17949261
- POMC (proopiomelanocortin): ExTRI2; PMID 11764282
- MLKL (mixed lineage kinase domain like pseudokinase): ExTRI2; PMID 28878015
- ERN2 (endoplasmic reticulum to nucleus signaling 2): ExTRI2 (0 up, 3 down); PMID 37437766
- GAPDH (glyceraldehyde-3-phosphate dehydrogenase): ExTRI2 (5 up, 6 down); PMID 14730345, 23516120, 17093401, 22457359, 20307687, 30639960, 1425698, 28955804
- MAP3K14 (mitogen-activated protein kinase kinase kinase 14): ExTRI2; PMID 11232604
- MAPK9 (mitogen-activated protein kinase 9): ExTRI2; PMID 10688666
- PRRT2 (proline rich transmembrane protein 2): ExTRI2 (0 up, 2 down); PMID 14674681, 29775743
- F3 (coagulation factor III, tissue factor): ExTRI2; PMID 23223577, 33767697
- PC (pyruvate carboxylase): ExTRI2; PMID 28955804
- CDKN2A (cyclin dependent kinase inhibitor 2A): ExTRI2 (0 up, 3 down); PMID 22516068, 20074557, 38110986
- ESR1 (estrogen receptor 1): ExTRI2 (0 up, 2 down); PMID 22975630, 12376470, 9321654
- SLC5A5 (solute carrier family 5 member 5): ExTRI2; PMID 37684566
- ELANE (elastase, neutrophil expressed): ExTRI2 (0 up, 2 down); PMID 16214824, 33065363
- JUN (Jun proto-oncogene, AP-1 transcription factor subunit): ExTRI2; PMID 20042734
- ASS1 (argininosuccinate synthase 1): ExTRI2; PMID 22248473
- CCL11 (C-C motif chemokine ligand 11): ExTRI2 (1 up, 1 down); PMID 17610842, 20017193
- TRPC5 (transient receptor potential cation channel subfamily C member 5): ExTRI2 (1 up, 1 down); PMID 29983857, 18172497, 21127073
- FH (fumarate hydratase): ExTRI2; PMID 22248473, 10452910, 9950150
- STAMBP (STAM binding protein): ExTRI2; PMID 11764282
- AR (androgen receptor): ExTRI2 (1 up, 1 down); PMID 29089489, 2913401
- ACADM (acyl-CoA dehydrogenase medium chain): ExTRI2; PMID 16492688
- CYBA (cytochrome b-245 alpha chain): ExTRI2; PMID 28688762
- GLRX (glutaredoxin): ExTRI2 (1 up, 1 down); PMID 10788450, 16712839
- SLC17A5 (solute carrier family 17 member 5): ExTRI2; PMID 16996028
- MAPK8 (mitogen-activated protein kinase 8): ExTRI2 (3 up, 5 down); PMID 26142569, 27064563, 25753394, 18836924, 14505347, 24024160, 26758418, 32454347 and 2 more
- FOS (Fos proto-oncogene, AP-1 transcription factor subunit): ExTRI2; PMID 20042734
- APOH (apolipoprotein H): ExTRI2 (0 up, 5 down); PMID 28903783, 26221223, 26045739
- MMP1 (matrix metallopeptidase 1): ExTRI2 (1 up, 1 down); PMID 18524517, 23892595
- F11 (coagulation factor XI): ExTRI2; PMID 22704541
- NOX4 (NADPH oxidase 4): ExTRI2 (0 up, 2 down); PMID 28688762, 24632182
- CD14 (CD14 molecule): ExTRI2; PMID 11342447
- MIF (macrophage migration inhibitory factor): ExTRI2 (1 up, 8 down); PMID 33244034, 17030181, 18575274, 20017193, 16987041, 35572600, 19385090, 35335938
- IL2RG (interleukin 2 receptor subunit gamma): ExTRI2; PMID 22645657
- CSF2 (colony stimulating factor 2): ExTRI2; PMID 24244404, 21673940
- CDKN1B (cyclin dependent kinase inhibitor 1B): ExTRI2; PMID 15480426
- TRAF2 (TNF receptor associated factor 2): ExTRI2; PMID 10688666
- CXCL3 (C-X-C motif chemokine ligand 3): ExTRI2 (0 up, 3 down); PMID 15337697, 23222257, 32244938
- IL4 (interleukin 4): ExTRI2 (1 up, 2 down); PMID 30104382, 18983687
- MSTN (myostatin): ExTRI2; PMID 35335938
- ACACA (acetyl-CoA carboxylase alpha): ExTRI2; PMID 22248473
- AGER (advanced glycosylation end-product specific receptor): ExTRI2; PMID 22829582
- PLN (phospholamban): ExTRI2; PMID 27000416
- DNM1L (dynamin 1L): ExTRI2; PMID 37641878, 38110986
- OGA (O-GlcNAcase): ExTRI2 (0 up, 2 down); PMID 24361613, 23283135
- APOA1 (apolipoprotein A1): ExTRI2; PMID 16492688
- MELK (maternal embryonic leucine zipper kinase): ExTRI2 (0 up, 3 down); PMID 23747528
- A2M (alpha-2-macroglobulin): ExTRI2 (0 up, 2 down); PMID 2452651
- OPN1SW (opsin 1, short wave sensitive): ExTRI2; PMID 15618175
- VCAM1 (vascular cell adhesion molecule 1): ExTRI2 (1 up, 1 down); PMID 24086714, 28435845
- NOS2 (nitric oxide synthase 2): ExTRI2 (1 up, 1 down); PMID 12208766, 19847365
- MAP1LC3A (microtubule associated protein 1 light chain 3 alpha): ExTRI2; PMID 35182712, 36802241
- NUP62 (nucleoporin 62): ExTRI2; PMID 35182712
- MSRB1 (methionine sulfoxide reductase B1): ExTRI2; PMID 20306235
- BCL2L1 (BCL2 like 1): ExTRI2; PMID 29053012
- CASP3 (caspase 3): ExTRI2 (4 up, 7 down); PMID 22702224, 16408020, 21878369, 30639960, 9862698, 12626428, 28914370, 28864268 and 5 more
- BAX (BCL2 associated X, apoptosis regulator): ExTRI2 (1 up, 3 down); PMID 35624400, 28914370, 27035750, 17045827, 28505020
- SCNN1A (sodium channel epithelial 1 subunit alpha): ExTRI2 (1 up, 1 down); PMID 10722699
- HNF4A (hepatocyte nuclear factor 4 alpha): ExTRI2 (1 up, 1 down); PMID 21158569
- CAPN1 (calpain 1): ExTRI2; PMID 34132424
- THBS1 (thrombospondin 1): ExTRI2 (0 up, 2 down); PMID 28649665
- CDH1 (cadherin 1): ExTRI2; PMID 26325518
- CDC37 (cell division cycle 37, HSP90 cochaperone): ExTRI2 (1 up, 1 down); PMID 37437766
- FN1 (fibronectin 1): ExTRI2; PMID 24342608, 28649665
- ALDH2 (aldehyde dehydrogenase 2 family member): ExTRI2; PMID 21252222
- FASN (fatty acid synthase): ExTRI2; PMID 22248473
- PRDX2 (peroxiredoxin 2): ExTRI2 (2 up, 1 down); PMID 11469800, 19208552
- CCL2 (C-C motif chemokine ligand 2): ExTRI2 (3 up, 5 down); PMID 16987036, 18976655, 32244938, 28435845, 20042734, 22516068, 38203178
- IL13 (interleukin 13): ExTRI2 (1 up, 1 down); PMID 17610842, 20017193, 30104382
- SERPINE1 (serpin family E member 1): ExTRI2; PMID 15750622
- PPARA (peroxisome proliferator activated receptor alpha): ExTRI2 (0 up, 4 down); PMID 16492688
- SMAD3 (SMAD family member 3): ExTRI2; PMID 24086714
- HMGB1 (high mobility group box 1): ExTRI2; PMID 28806702
- AHR (aryl hydrocarbon receptor): ExTRI2; PMID 17157166
- ALYREF (Aly/REF export factor): ExTRI2; PMID 22516068
- XRCC1 (X-ray repair cross complementing 1): ExTRI2; PMID 25348020
- CDKN1A (cyclin dependent kinase inhibitor 1A): ExTRI2 (5 up, 4 down); PMID 10585464, 23558136, 26276860, 18836924, 18800270, 17045827, 20074557
- SELL (selectin L): ExTRI2; PMID 11742067
- GPT (glutamic--pyruvic transaminase): ExTRI2; PMID 16996028
- TIMP2 (TIMP metallopeptidase inhibitor 2): ExTRI2; PMID 14871484
- TXNIP (thioredoxin interacting protein): ExTRI2 (2 up, 10 down); PMID 16766796, 26142569, 35453780, 24376827, 18996115, 31649499, 20624390, 34433833 and 9 more
- TGFB1 (transforming growth factor beta 1): ExTRI2 (1 up, 6 down); PMID 27436123, 23442250, 18800270, 23747528, 33524223, 18836924
- ADAM17 (ADAM metallopeptidase domain 17): ExTRI2 (0 up, 4 down); PMID 29334756, 23105116
- CCND2 (cyclin D2): ExTRI2 (0 up, 3 down); PMID 21183740
- ANXA2 (annexin A2): ExTRI2; PMID 15849182, 23434659
- MSRB2 (methionine sulfoxide reductase B2): ExTRI2; PMID 18452709
- CYBB (cytochrome b-245 beta chain): ExTRI2; PMID 28688762
- IFNG (interferon gamma): ExTRI2 (4 up, 2 down); PMID 18209488, 17030181, 12650942, 18983687
- PDX1 (pancreatic and duodenal homeobox 1): ExTRI2; PMID 17949261
- MFN2 (mitofusin 2): ExTRI2; PMID 33049718
- PGAM5 (PGAM family member 5, mitochondrial serine/threonine protein phosphatase): ExTRI2; PMID 29053012
- OLR1 (oxidized low density lipoprotein receptor 1): ExTRI2 (1 up, 1 down); PMID 33242606
- ICAM1 (intercellular adhesion molecule 1): ExTRI2 (0 up, 2 down); PMID 28688762, 24086714, 18587424
- NLRP1 (NLR family pyrin domain containing 1): ExTRI2 (0 up, 5 down); PMID 37704723, 36332009, 37946689
- UCP2 (uncoupling protein 2): ExTRI2 (2 up, 2 down); PMID 34890296
- IL12B (interleukin 12B): ExTRI2 (2 up, 1 down); PMID 11342447, 12650942
- TBX21 (T-box transcription factor 21): ExTRI2; PMID 31045571
- MFN1 (mitofusin 1): ExTRI2; PMID 33049718
- PRX (periaxin): ExTRI2 (1 up, 1 down); PMID 19703554, 19105792
- EGFR (epidermal growth factor receptor): ExTRI2 (1 up, 1 down); PMID 11165237, 12842895, 18836924
- DEFB1 (defensin beta 1): ExTRI2; PMID 30100908
- FBXO32 (F-box protein 32): ExTRI2; PMID 35335938
- MSR1 (macrophage scavenger receptor 1): ExTRI2 (1 up, 1 down); PMID 33242606
- RAC1 (Rac family small GTPase 1): ExTRI2; PMID 28688762
- CCL3 (C-C motif chemokine ligand 3): ExTRI2 (0 up, 3 down); PMID 15337697, 17610842
- MAPK14 (mitogen-activated protein kinase 14): ExTRI2 (1 up, 3 down); PMID 29141658, 27064563, 29599892, 32342591, 30639567
- STAT3 (signal transducer and activator of transcription 3): ExTRI2 (1 up, 1 down); PMID 35958524, 31652503
- SAT1 (spermidine/spermine N1-acetyltransferase 1): ExTRI2 (1 up, 2 down); PMID 12804587, 21069338
- TPI1 (triosephosphate isomerase 1): ExTRI2; PMID 30639960, 22126412
- MSRB3 (methionine sulfoxide reductase B3): ExTRI2; PMID 18452709
- S100A4 (S100 calcium binding protein A4): ExTRI2 (3 up, 1 down); PMID 29383839
- RIPK3 (receptor interacting serine/threonine kinase 3): ExTRI2; PMID 29512171
- INS (insulin): ExTRI2; PMID 31746289, 10671551
- NLRP3 (NLR family pyrin domain containing 3): ExTRI2 (2 up, 6 down); PMID 32607763, 37993958, 32526245, 36263912, 35496300, 24409188, 25065288, 31839209 and 1 more
- ACO2 (aconitase 2): ExTRI2; PMID 33049718

Targets with no sign in the literature, given a positive sign by the database's default rules (70):
- ACO1 (aconitase 1): ExTRI2; PMID 9867873
- ACTA1 (actin alpha 1, skeletal muscle): ExTRI2; PMID 30025094
- AIFM1 (apoptosis inducing factor mitochondria associated 1): ExTRI2; PMID 32791141
- ANGPT1 (angiopoietin 1): ExTRI2; PMID 35624763
- CCL20 (C-C motif chemokine ligand 20): ExTRI2; PMID 30626048
- CDC25B (cell division cycle 25B): ExTRI2; PMID 26474786
- CDKN2B (cyclin dependent kinase inhibitor 2B): ExTRI2; PMID 28649665
- CHCHD4 (coiled-coil-helix-coiled-coil-helix domain containing 4): ExTRI2; PMID 23790485
- COL1A1 (collagen type I alpha 1 chain): ExTRI2; PMID 18524517
- DEFB4A (defensin beta 4A): ExTRI2; PMID 15327366
- DIO3 (iodothyronine deiodinase 3): ExTRI2; PMID 24885572
- DNAJC10 (DnaJ heat shock protein family (Hsp40) member C10): ExTRI2; PMID 12446677, 19788412
- DNMT3L (DNA methyltransferase 3 like): ExTRI2; PMID 24743422, 4130632
- DPYSL2 (dihydropyrimidinase like 2): ExTRI2; PMID 27639450, 21521879
- DUT (deoxyuridine triphosphatase): ExTRI2; PMID 11961258
- EPAS1 (endothelial PAS domain protein 1): ExTRI2; PMID 32157720
- ERN1 (endoplasmic reticulum to nucleus signaling 1): ExTRI2; PMID 36263912
- ERP29 (endoplasmic reticulum protein 29): ExTRI2; PMID 11435111
- FGF2 (fibroblast growth factor 2): ExTRI2; PMID 19267679
- FLOT2 (flotillin 2): ExTRI2; PMID 20857209
- FOSB (FosB proto-oncogene, AP-1 transcription factor subunit): ExTRI2; PMID 28782589
- GLRX3 (glutaredoxin 3): ExTRI2; PMID 27923109, 37935252
- GP1BA (glycoprotein Ib platelet subunit alpha): ExTRI2; PMID 27716777
- GP6 (glycoprotein VI platelet): ExTRI2; PMID 27716777
- GRIN1 (glutamate ionotropic receptor NMDA type subunit 1): ExTRI2; PMID 29960099
- H2AX (H2A.X variant histone): ExTRI2; PMID 38110986
- HK1 (hexokinase 1): ExTRI2; PMID 20307687
- HPGDS (hematopoietic prostaglandin D synthase): ExTRI2; PMID 19842715
- HSP90AB1 (heat shock protein 90 alpha family class B member 1): ExTRI2; PMID 25106706
- KLRB1 (killer cell lectin like receptor B1): ExTRI2; PMID 28757467
- LYZ (lysozyme): ExTRI2; PMID 9749921
- MAP1LC3B (microtubule associated protein 1 light chain 3 beta): ExTRI2; PMID 38110986
- MAPK1 (mitogen-activated protein kinase 1): ExTRI2; PMID 27064563
- MFF (mitochondrial fission factor): ExTRI2; PMID 38110986
- MRGPRF (MAS related GPR family member F): ExTRI2; PMID 15766392
- MTRR (5-methyltetrahydrofolate-homocysteine methyltransferase reductase): ExTRI2; PMID 16735467
- NCF4 (neutrophil cytosolic factor 4): ExTRI2; PMID 10397171
- NEB (nebulin): ExTRI2; PMID 9449335
- NME9 (NME/NM23 family member 9): ExTRI2; PMID 25555669
- NPR1 (natriuretic peptide receptor 1): ExTRI2; PMID 18635760
- NPSR1-AS1 (NPSR1 antisense RNA 1): ExTRI2; PMID 17922517
- NXN (nucleoredoxin): ExTRI2; PMID 17567240, 25548260, 34198070
- NXNL1 (nucleoredoxin like 1): ExTRI2; PMID 25596499
- PAX5 (paired box 5): ExTRI2; PMID 15234539
- PDCL3 (phosducin like 3): ExTRI2; PMID 30596727
- PDIA3 (protein disulfide isomerase family A member 3): ExTRI2; PMID 8408057
- PDIA4 (protein disulfide isomerase family A member 4): ExTRI2; PMID 18620548
- PDIA6 (protein disulfide isomerase family A member 6): ExTRI2; PMID 34487921
- PSIP1 (PC4 and SRSF1 interacting protein 1): ExTRI2; PMID 25231459
- QSOX1 (quiescin sulfhydryl oxidase 1): ExTRI2; PMID 9878249, 16438804, 30367560, 18393449
- RICTOR (RPTOR independent companion of MTOR complex 2): ExTRI2; PMID 26474786
- RPS6KA2 (ribosomal protein S6 kinase A2): ExTRI2; PMID 33718450
- S100A10 (S100 calcium binding protein A10): ExTRI2; PMID 15849182
- SAT2 (spermidine/spermine N1-acetyltransferase family member 2): ExTRI2; PMID 21069338
- SLC9A1 (solute carrier family 9 member A1): ExTRI2; PMID 33718450
- SQSTM1 (sequestosome 1): ExTRI2; PMID 38110986
- STAT5A (signal transducer and activator of transcription 5A): ExTRI2; PMID 25809097
- TKT (transketolase): ExTRI2; PMID 23516120
- TMX1 (thioredoxin related transmembrane protein 1): ExTRI2; PMID 11152479
- TMX3 (thioredoxin related transmembrane protein 3): ExTRI2; PMID 17881353
- TXNDC16 (thioredoxin domain containing 16): ExTRI2; PMID 21359175
- TXNDC17 (thioredoxin domain containing 17): ExTRI2; PMID 30129655
- TXNDC5 (thioredoxin domain containing 5): ExTRI2; PMID 21617212, 12963716
- TXNDC8 (thioredoxin domain containing 8): ExTRI2; PMID 15181017
- TXNL1 (thioredoxin like 1): ExTRI2; PMID 36571143, 9668102, 37804695
- UCN (urocortin): ExTRI2; PMID 10672924
- VKORC1 (vitamin K epoxide reductase complex subunit 1): ExTRI2; PMID 20696932
- VSTM1 (V-set and transmembrane domain containing 1): ExTRI2; PMID 23232521
- VWF (von Willebrand factor): ExTRI2; PMID 11019979
- WNT2 (Wnt family member 2): ExTRI2; PMID 9867873

Regulator: TXN (thioredoxin)
